A human gene variant entry

[Variations]
mutations; OmimVar: 602839

[Networks]
TCR/BCR signaling (nt06537)

[Diseases]
Roifman-Chitayat syndrome (H02585)

This variant is PIK3CD mutation.
KEGG variant 5293v1, Homo sapiens
Type: Loss of function
Gene: PIK3CD  phosphatidylinositol-4,5-bisphosphate 3-kinase catalytic subunit delta

[References]
Sharfe N et al. Dual loss of p110delta PI3-kinase and SKAP (KNSTRN) expression leads to combined immunodeficiency and multisystem syndromic features. J Allergy Clin Immunol 142:618-629 (2018) doi:10.1016/j.jaci.2017.10.033
Lucas CL et al. PI3Kdelta and primary immunodeficiencies. Nat Rev Immunol 16:702-714 (2016) doi:10.1038/nri.2016.93
